AIM21 (SGD:S000001442)
GO-CAM causal activity model. Organism: Saccharomyces cerevisiae S288C.

Annotated activities:
- AIM21 acts in mitochondrion migration along actin filament [mutant phenotype: PMID 19300474]
- AIM21 acts in negative regulation of actin filament polymerization [direct assay: PMID 29467252]
Other statements:
- AIM21 (contributes to actin filament binding) [direct assay: PMID 29467252]
- AIM21 (located in actin cortical patch) [direct assay: PMID 28706108]
- AIM21 (located in actin cytoskeleton) [high throughput direct assay: PMID 14562095]
- AIM21 (located in mating projection tip) [high throughput direct assay: PMID 19053807]
- AIM21 (part of Aim21-Tda2 complex) [physical interaction: PMID 29467252]